One subsystem of OptFlux repository model iVW583, a genome-scale metabolic model of an organism that the file does not name: 4 reactions and 4 genes.

1. 4-hydroxybenzoate 3-monooxygenase, EC 1.14.13.2
   4HBZ + NADPH + O2 => HBENZOATE + NADP  (cytoplasm)
   Genes: Contig1352.orf1

2. protocatechuate 3,4-dioxygenase, EC 1.13.11.3
   HBENZOATE + O2 => BUTADIENE3C  (cytoplasm)
   Genes: Contig2036.orf6

3. protocatechuate 3,4-dioxygenase, EC 1.13.11.3
   HBENZOATE + O2 => BUTADIENE3C  (cytoplasm)
   Genes: Contig2036.orf7

4. 4-hydroxybenzoate 3-monooxygenase, EC 1.14.13.2
   4HBZ + NADPH + O2 => HBENZOATE + NADP  (cytoplasm)
   Genes: Contig2138.orf4

Genes: Contig1352.orf1, Contig2036.orf6, Contig2036.orf7, Contig2138.orf4

Subsystem: 2,4-Dichlorobenzoate degradation